Mir30e (MGI:MGI:3619329)
Organism: Mus musculus
Type: Gene Ontology causal activity model

Annotated activities:
- Mir30e acts causally upstream of or within cellular response to ethanol [PMID 19091803]
- Mir30e acts causally upstream of or within response to oxygen levels [PMID 19188439]
- Mir30e acts causally upstream of or within cellular response to amino acid stimulus (occurs in liver) [PMID 20548288]
- Mir30e acts causally upstream of or within response to bacterium [PMID 24205035]
- Mir30e acts causally upstream of or within long-term synaptic potentiation [PMID 25858512]